citrate degradation

Source: MetaCyc pathway diagram

Identifier: PWY-6038

Processes:
1. a citryl-holo [citrate lyase acyl-carrier protein] => H+ + an acetyl-holo [citrate lyase acyl-carrier protein] + oxaloacetate
   catalysed by: CitE; citrate lyase (CitF, CitD, CitE)
2. citrate + H+ + an acetyl-holo [citrate lyase acyl-carrier protein] => a citryl-holo [citrate lyase acyl-carrier protein] + acetate
   catalysed by: citrate lyase (CitF, CitD, CitE); CitF
